Candidate Homo sapiens genes, from OCR of the figure and alias matching: SCRIB, PTEN, CDK1, CDK2

Caption: Multifunctional phosphorylated PDZ proteins integrate signaling pathways to control hyperplasia, neoplasia, and cell metastasis. Modified forms of PDZ proteins are potential molecular markers predicting the aggressiveness of malignancy. Candidates include Dlg phosphorylated by PKA, JNK, CDK1, or CDK2; Scrib interaction with ERK; Scrib recruitment of PP1gamma for downregulation of the MAPK pathway. No studies that could offer an explanation of the phosphorylation of MAGI-1 and PTEN by MAPK are currently available.
Paper: PDZ Domains and Viral Infection: Versatile Potentials of HPV-PDZ Interactions in relation to Malignancy. Kazunori Nagasaka, et al. Biomed Res Int. 2013;2013:369712. PMC3777178, Figure 3
Pathway figure: Multifunctional phosphorylated PDZ proteins integrate signaling pathways to control hyperplasia, neoplasia, and cell metastasis
